SEED subsystem: Terminal cytochrome O ubiquinol oxidase

Overview:
In many bacteria, there is more than one terminal respiratory oxidase (for a recent review, see J. Bacteriol..2001; 183: 6151-6498). The best-characterized terminal oxidases are those that are homologous to the aa3-type cytochrome c oxidases of mitochondria. Almost all cyanobacteria, even those that are obligate photoautotrophs, contain membrane-bound enzymes capable of the oxidation of cytochrome c .
Terminal respiratory oxidases with sequence similarity to the cytochrome bd quinol oxidase, which is found in bacteria, have also been identified in cyanobacteria (Anabaena website http://www.kazusa.or.jp /cyano/anabaena/). In Synechocystis sp. strain PCC 6803, there are three terminal respiratory oxidases, two homologous of the cytochrome c oxidase of mitochondria and one putative quinol oxidase homologous to Escherichia coli cytochrome bd.
The respiratory chain in cyanobacteria is intimately linked to photosynthetic electron transport , and the only electron transport components not directly involved in photosynthesis are the terminal respiratory oxidases, which act as the terminal acceptors of the electron transport chains and are therefore the key enzymes of cyanobacterial respiration.
CydDC exports cysteine, crucial for redox homeostasis in the periplasm. Cysteine is exported from the Escherichia coli cytoplasm by CydDC, an ATP-binding cassette-type transporter required for cytochrome assembly.Pittman et al,J Biol Chem. 2002 Dec 20;277(51):49841-9. In Gram+ organisms it should not be required for bd cytochrome expression but they still exist. Function?? In a B. subtilis strain with cydABCD deleted, synthesis of cytochrome bd can be restored when the four genes are supplied on a plasmid. Overexpression of cydAB alone does not allow cytochrome bd to be produced even in a CydD mutant strain.

Variant code:
1-Cytochrome bd or bd2 (1-4, 14 and 15)
4-Cytochrome bd and Cytochrome O
5-Cytochrome bd2 (?) and Cytochrome O
6-Cytochrome O only
7-Cytochrome bd (bd2) and AA3
2-Cytochrome bd2 only (no C and D proteins)
8-CYt bd2 (?) and AA3
After '.'-variations of subunit presence

General graphical overview of Respiratory subsystems
:http://brucella.uchicago.edu/SubsystemForum/showthread.php?t=95


Winstedt et al, http://jb.asm.org/cgi/content/full/180/24/6571?view=long&pmid=9852001

Genes: qoxA,B,C in B.s., Staph.

cydA,B,C,D in B.s